Pathway figure: Schematic model for TLRs activation by diverse mycobacterial antigens
Paper: Mycobacterial signaling through toll-like receptors. Joyoti Basu, et al. Front Cell Infect Microbiol. 2012;2:145. PMC3504976, Figure 1

Caption: A schematic model for TLRs activation by diverse mycobacterial antigens. TLRs are involved in the innate recognition and responses in innate immune cells to numerous mycobacterial antigens. Some mycobacterial antigens including LpqH, lipoarabinomannan (LAM), lipomannan (LM), 38-kDa antigen, LprG, LprA, PhoS1, trehalose dimycolate (TDM), phosphatidylinositol mannoside (PIM) activate TLR2/1 or 6, whereas TLR4 recognizes heat shock protein (HSP) 60/65 and 38-kDa antigen. TLR activation by mycobacterial antigens leads an intracellular signaling pathway that culminates in the production of proinflammatory in macrophages and dendritic cells through MAPK and NF-κB pathways.
